Hcar2 (MGI:MGI:1933383)
Organism: Mus musculus
Type: Gene Ontology causal activity model

Annotated activities:
- Hcar2 has GTP binding [direct assay: PMID 12646212]
- Hcar2 has purinergic nucleotide receptor activity [direct assay: PMID 12646212]
Other statements:
- Hcar2 (located in membrane) [direct assay: PMID 12646212]